MORC4 (MORC family CW-type zinc finger 4)
Signalling relations curated in SPIKE. Organism: Homo sapiens.

Interacts with: SKIL (Y2H) [PMID 15231748]